Pathway figure: Exploring the Pharmacological Mechanism of Liuwei Dihuang Decoction for Diabetic Retinopathy: A Systematic Biological Strategy-Based Research
Paper: Exploring the Pharmacological Mechanism of Liuwei Dihuang Decoction for Diabetic Retinopathy: A Systematic Biological Strategy-Based Research. Mengxia Yuan, et al. Evid Based Complement Alternat Med. 2021;2021:5544518. PMC8356007, F7
Possible Homo sapiens genes, matched automatically to the figure's text: FER, TEK, PLAU, SELE, GCK, HRAS, KIT, INSR, BTK
Possible Mus musculus genes, matched automatically to the figure's text: Pd, Hk, Fer, Tek, Plau, Sele, Gck, pl, Hras, Kit, Insr, Btk

Caption: Pathway of the LDD-DR network. Blue circles represent compound targets. Pink circles represent LDD-DR targets. Red diamonds represent signaling pathways. Green hexagons represent herb. Black lines represent relationships of signaling pathways and compound targets. Light lines represent relationships of herb and compound target.
